Type: protein
Organism: Homo sapiens

Targets:
1. [this protein] up-regulates Actin_cytoskeleton_reorganization (phenotype) (indirect). PMID 20332100
2. [this protein] up-regulates the activity of ABI2 by binding. PMID 20332100
3. [this protein] up-regulates the activity of ARP2/3 (complex) by relocalization. PMID 20332100
4. [this protein] up-regulates the activity of WRC complex (complex) by relocalization. PMID 20332100

Regulator: NHS
Identifier: Q6T4R5
Protein name: Actin remodeling regulator NHS